CTP biosynthesis via de novo pathway in Rhodopirellula baltica (strain DSM 10527 / NCIMB 13988 / SH1)

Class: Pyrimidine metabolism

Sub-pathway: UDP from UMP (UMPK route)
Step 1 of 1: Uridylate kinase, gene pyrH (RB3884), UniProt Q7UTH1, EC 2.7.4.22
  UMP + ATP = UDP + ADP [RHEA:24400]
  Regulation: Inhibited by UTP.
  Location: Cytoplasm
  Function: Catalyzes the reversible phosphorylation of UMP to UDP.
  Evidence for the pathway: by sequence model

Sub-pathway: CTP from UDP
Step 2 of 2: CTP synthase, gene pyrG (RB12061), UniProt Q7UJ86, EC 6.3.4.2
  UTP + L-glutamine + ATP + H2O = CTP + L-glutamate + ADP + phosphate + 2 H(+) [RHEA:26426]
  L-glutamine + H2O = L-glutamate + NH4(+) [RHEA:15889]
  UTP + NH4(+) + ATP = CTP + ADP + phosphate + 2 H(+) [RHEA:16597]
  Regulation: Allosterically activated by GTP, when glutamine is the substrate; GTP has no effect on the reaction when ammonia is the substrate. The allosteric effector GTP functions by stabilizing the protein conformation that binds the tetrahedral intermediate(s) formed during glutamine hydrolysis. Inhibited by the product CTP, via allosteric rather than competitive inhibition.
  Evidence for the pathway: by sequence model
